Nervilia fordii Extract on Pulmonary Fibrosis Through TGFB/Smad Signaling Pathway
Effects of Nervilia fordii Extract on Pulmonary Fibrosis Through TGF-β/Smad Signaling Pathway. Yufeng Yao, et al. Front Pharmacol. 2021;12:659627. PMC8090936, F10

TGF-β/Smad mediated signaling pathways affected the NFE treatment of BLM-induced or LPS-induced pulmonary fibrosis.

Automatic matches of the figure's words to Homo sapiens gene names (unchecked): SMAD7, SMAD1, SMAD4, SMAD5, SMAD6, SMAD9, SMAD2, SMAD3, TGFB1, TGFB2, TGFB3, MAPK3, MAPK1, CCN2, ACTA1
